# hsa-miR-30d-5p

Organism: Homo sapiens
Source: miRTarBase
Content: experimentally tested microRNA to target interactions; genes are those of the organism named

Repressed targets with strong evidence (21):
- RUNX2 (RUNX family transcription factor 2): Reporter assay;Western blot; PMID 21767385
- BNIP3L (BCL2 interacting protein 3 like): Luciferase reporter assay; PMID 23274497
- GNAI2 (G protein subunit alpha i2): Western blot, Reporter assay;Other (site CAGCCCAAGUCCAAAUGUUUACA, UUGAGUGUGUCUGCGUGUUUACA); PMID 20054866
- ATG5 (autophagy related 5): Luciferase reporter assay; PMID 23274497
- NOTCH1 (notch receptor 1): Luciferase reporter assay, qRT-PCR, Western blot (site AUAAAAUAGAGUGUAGUUUACAG, AUAAAAUAGAGUGUATUTUCCAG); PMID 24029422
- LIMS1 (LIM zinc finger domain containing 1): qRT-PCR, Western blot; PMID 25995320
- PPP1R14C (protein phosphatase 1 regulatory inhibitor subunit 14C): qRT-PCR, Western blot; PMID 25995320
- CASP3 (caspase 3): Luciferase reporter assay, Western blot (site UUAUUUUCUGUUGAAGUUUACAA); PMID 22058146
- PIK3R2 (phosphoinositide-3-kinase regulatory subunit 2): LacZ reporter assay (site GGCUGCACCUGCCAUGUUUACA, GGCUGCACCUGCCCACCCGUA); PMID 27165190
- BECN1 (beclin 1): Luciferase reporter assay; PMID 23274497
- KPNB1 (karyopherin subunit beta 1): Luciferase reporter assay, qRT-PCR, Western blot (site acuaaccgaaguuuUGUUUACu, acuaaccgaaguuuUGUUUTGu); PMID 24132643
- MAP4K4 (mitogen-activated protein kinase kinase kinase kinase 4): qRT-PCR, Western blot; PMID 25995320
- EZH2 (enhancer of zeste 2 polycomb repressive complex 2 subunit): Luciferase reporter assay, qRT-PCR, Western blot (site AAUUUAUAGUAAUGAGUUUAAA); PMID 22399519
- SOCS1 (suppressor of cytokine signaling 1): Luciferase reporter assay, Western blot (site CCUCCUUACCUCUUCAUGUUUACA, CCUCCUUACCUCUUCAGAACGCGG); PMID 23231923
- ATG2B (autophagy related 2B): Luciferase reporter assay; PMID 23274497
- ATG12 (autophagy related 12): Luciferase reporter assay; PMID 23274497
- GPR78 (G protein-coupled receptor 78): Luciferase reporter assay; PMID 23085757
- TP53 (tumor protein p53): Luciferase reporter assay, qRT-PCR, Western blot (site UGCAGUUAAGGGUUAGUUUACAA); Luciferase reporter assay, qRT-PCR, Western blot; PMID 20935678, 24029422
- SNAI1 (snail family transcriptional repressor 1): Luciferase reporter assay, qRT-PCR, Western blot (site CAGGUGGGCCUGGGAGGAAGAUGUUUACA); PMID 21633953
- SMAD1 (SMAD family member 1): Luciferase reporter assay, Western blot (site gcaagaacccuuucaguuuacau); PMID 22253433
- BCL9 (BCL9 transcription coactivator): Immunofluorescence, Immunohistochemistry, In situ hybridization, Luciferase reporter assay, qRT-PCR, Western blot (site GCACCGUUCUCUGUAUGUUUACG, GCACCGUUCUCUGUA-------G); PMID 24599134

Weak evidence from CLASH, PMID 23622248 (53):
CARS2 FKTN SAMD4B ATP1A1 RPUSD4 AGO1 EXOC2 DENND5A SENP2 TAB1 RPN2 MACF1 HNRNPH1 SLC27A1 SRSF9 PPP4R3A FNIP1 KCTD12 RAB35 MSL2 DROSHA MED28 ZBTB4 AGO2 RREB1
NMT1 MAZ NR2F6 HDHD3 RPLP0 POLR3H ZNF227 RPS17 YKT6 HSPA1B MTHFD2 FBN2 SINHCAF REXO1 HOXA11 MCL1 AZIN2 SGTA MAP1B EDRF1 IRF2 COPS7A FEM1B HAGH KLF14
TAF1C ADAP2 ZNF609

Weak evidence from HITS-CLIP, PMID 19536157 (4):
MOGAT1, MRO, SHROOM3, SLFN5

Weak evidence from HITS-CLIP, PMID 22473208 (159):
AFF4, ANKRA2, ARID3A, ASB3, ATM, AVL9, AZIN1, B4GALT1, BTBD1, BTBD7, C8orf76, CBX3, CDC37L1, CDC7, CEP350, CFDP1, CHD1, CLCC1, CPEB4, CREG1, CSNK1G1, DBF4, DCTN4, DHX40, DYNLT3,
EDC3, EED, ENPP4, ENTPD1, EPB41, EPG5, ERLIN1, FAM91A1, FANCL, FBXO45, FUCA1, GAB1, GALNT1, GCLC, GCSAM, GLCE, GOLGA1, GOLGA8B, GXYLT1, HIC2, IER5, IFNAR2, IKZF2, IL1A, IL21R,
IP6K3, IQCB1, IREB2, JADE3, JAK1, JDP2, JOSD1, KDM3A, KLF10, KLHDC10, KPNA6, LCP1, LDLR, LHFPL2, LIN28B, LIN7C, LMBR1L, LPCAT1, LRRC8D, MARCHF6, MAST3, MIA3, MIB1, MIER3, MLXIP,
MSANTD4, MTDH, MTR, MYBL2, MZT1, NAP1L1, NDEL1, NFAT5, NRBP1, OTUD4, PAWR, PCDH10, PCGF5, PCMTD2, PER2, PHTF2, PICALM, PIK3C2B, PLEKHO2, PLXNA1, PNMA1, PPARGC1B, PPP1R12A, PPP1R2, PPTC7,
PRDM1, PREPL, PTAR1, PTP4A1, RAD23B, RASGRP3, REV3L, RNF122, RNF135, RNF138, RNF220, RPA2, RRM2, RUBCNL, S100PBP, SACS, SAMTOR, SBF1, SEC24A, SETD3, SH3GL1, SH3PXD2A, SLC35C1, SLC38A7, SLC4A7,
SOX12, SOX4, SP4, SRSF7, STAU1, STRIP1, STX12, TAF4B, TANK, TAOK1, TBC1D10B, TENT4B, TNFRSF10B, TPRG1L, TRAPPC14, TRIM23, TWF1, TXNDC5, UBE3C, UBN1, UBXN4, USP37, VAPA, VCF1, VPS41,
WDFY2, ZBTB39, ZCRB1, ZFAND5, ZMYND8, ZNF200, ZNF507, ZNRF1, ZSCAN29

Weak evidence from HITS-CLIP, PMID 23313552 (8):
- CREM (cAMP responsive element modulator)
- APLP2 (amyloid beta precursor like protein 2)
- PRKAR1A (protein kinase cAMP-dependent type I regulatory subunit alpha)
- ATP2A2 (ATPase sarcoplasmic/endoplasmic reticulum Ca2+ transporting 2)
- CCDC71L (coiled-coil domain containing 71 like)
- STX16 (syntaxin 16)
- ADAM9 (ADAM metallopeptidase domain 9)
- TMED2 (transmembrane p24 trafficking protein 2)

Weak evidence from HITS-CLIP, PMID 23824327 (7):
BAHD1, MARCHF4, MED29, PLSCR1, SEMA6A, SERPINC1, STRN

Weak evidence from HITS-CLIP, PMID 27418678 (2):
- ACTC1 (actin alpha cardiac muscle 1)
- GPR75-ASB3 (GPR75-ASB3 readthrough)

Weak evidence from HITS-CLIP, PMID 28735896 (1):
- DPY19L3 (dpy-19 like C-mannosyltransferase 3)

Weak evidence from PAR-CLIP, PMID 20371350 (15):
- CELSR3 (cadherin EGF LAG seven-pass G-type receptor 3)
- MTF2 (metal response element binding transcription factor 2)
- CBX2 (chromobox 2)
- FANCF (FA complementation group F)
- B4GALT5 (beta-1,4-galactosyltransferase 5)
- NDUFA12 (NADH:ubiquinone oxidoreductase subunit A12)
- ST3GAL5 (ST3 beta-galactoside alpha-2,3-sialyltransferase 5)
- PEG10 (paternally expressed 10)
- QRFPR (pyroglutamylated RFamide peptide receptor)
- OPHN1 (oligophrenin 1)
- ADO (2-aminoethanethiol dioxygenase)
- BLTP3A (bridge-like lipid transfer protein family member 3A)
- MYLIP (myosin regulatory light chain interacting protein)
- LCLAT1 (lysocardiolipin acyltransferase 1)
- SCML2 (Scm polycomb group protein like 2)

Weak evidence from PAR-CLIP, PMID 21572407 (34):
CD2AP XPO1 SOBP FRS2 TBPL1 FAM8A1 KIF11 SAE1 PBRM1 MFAP3 SRPRA PGM3 FOXA1 FOXG1 ZNF460 SIKE1 KBTBD6 LRRC8B LIFR PDCD10 SIX4 GTF2E2 VPS33A RAB10 FYCO1
NAPG DCUN1D1 FOXN2 ELOVL5 LCOR SLC35G2 ZNF543 PPP3CB RAP1B

Weak evidence from PAR-CLIP, PMID 22012620 (6):
- FAM81B (family with sequence similarity 81 member B)
- DDAH1 (dimethylarginine dimethylaminohydrolase 1)
- SERPINE1 (serpin family E member 1)
- CXCL11 (C-X-C motif chemokine ligand 11)
- SKIDA1 (SKI/DACH domain containing 1)
- HABP4 (hyaluronan binding protein 4)

Weak evidence from PAR-CLIP, PMID 22100165 (9):
- CHST15 (carbohydrate sulfotransferase 15)
- GNA13 (G protein subunit alpha 13)
- N4BP2 (NEDD4 binding protein 2)
- NCOA3 (nuclear receptor coactivator 3)
- PGGT1B (protein geranylgeranyltransferase type I subunit beta)
- ROCK2 (Rho associated coiled-coil containing protein kinase 2)
- SEC61A2 (SEC61 translocon subunit alpha 2)
- TGFA (transforming growth factor alpha)
- TSPYL1 (TSPY like 1)

Weak evidence from PAR-CLIP, PMID 22291592 (3):
- MKRN3 (makorin ring finger protein 3)
- SETD5 (SET domain containing 5)
- IFNE (interferon epsilon)

Weak evidence from PAR-CLIP, PMID 23446348 (5):
- PGPEP1 (pyroglutamyl-peptidase I)
- TOMM5 (translocase of outer mitochondrial membrane 5)
- ZNF264 (zinc finger protein 264)
- TFDP1 (transcription factor Dp-1)
- GIGYF1 (GRB10 interacting GYF protein 1)

Weak evidence from PAR-CLIP, PMID 23592263 (25):
ADPRHL1 AKIRIN1 ALG9 ARPP19 CCNF EML4 FYTTD1 H6PD HHIPL1 KREMEN1 LARP1 LYPLAL1 MAPK8 MARCKSL1 NACC2 PHF13 POLR3E PPP1R15B PPP2R1B SFXN1 SLC7A5 SOCS3 VASH1 ZDHHC20 ZXDB

Weak evidence from PAR-CLIP, PMID 24398324 (6):
- KIF5B (kinesin family member 5B)
- MTRNR2L10 (MT-RNR2 like 10 (pseudogene))
- CAND1 (cullin associated and neddylation dissociated 1)
- TNRC6A (trinucleotide repeat containing adaptor 6A)
- BAG4 (BAG cochaperone 4)
- PSMD7 (proteasome 26S subunit, non-ATPase 7)

Weak evidence from PAR-CLIP, PMID 26701625 (6):
- CELF1 (CUGBP Elav-like family member 1)
- JADE2 (jade family PHD finger 2)
- KCTD5 (potassium channel tetramerization domain containing 5)
- UBE2D3 (ubiquitin conjugating enzyme E2 D3)
- WDR82 (WD repeat domain 82)
- ZFP36L1 (ZFP36 like 1 zinc finger CCCH-type)

Weak evidence from PAR-CLIP, PMID 27292025 (3):
PLAGL2, RIF1, ZMPSTE24

Weak evidence from TRAP, PMID 24510096 (1):
MYC
